Pathway: L-histidine biosynthesis
Organism: Oryza sativa subsp. japonica (Rice)

Class: Amino-acid biosynthesis

Sub-pathway: L-histidine from 5-phospho-alpha-D-ribose 1-diphosphate
Step 1 of 9: ATP phosphoribosyltransferase, chloroplastic, gene Os03g0134300, UniProt Q10S55, EC 2.4.2.17
  1-(5-phospho-beta-D-ribosyl)-ATP + diphosphate = 5-phospho-alpha-D-ribose 1-diphosphate + ATP [RHEA:18473]
  Cofactors: Mg(2+)
  Regulation: Feedback inhibited by histidine.
  Location: Plastid, chloroplast
  Function: Catalyzes the condensation of ATP and 5-phosphoribose 1-diphosphate to form N'-(5'-phosphoribosyl)-ATP (PR-ATP).
Step 9 of 9: Histidinol dehydrogenase, chloroplastic, gene HDH (Os01g0232700), UniProt Q5NAY4, EC 1.1.1.23
  L-histidinol + 2 NAD(+) + H2O = L-histidine + 2 NADH + 3 H(+) [RHEA:20641]
  Cofactors: Zn(2+)
  Location: Plastid, chloroplast
